Reaction: 1,2-dihydropyrene-2-carboxylic acid (MNXM15015) = cis-4-(8-Hydroxypyren-7-yl)-2-oxobut-3-enoate (MNXM8429)
Not balanced or not checked.

The same reaction in each source database:
- KEGG: cis-4-(8-Hydroxypyren-7-yl)-2-oxobut-3-enoate <=> 7,8-Dihydropyrene-7-carboxylate
- ModelSEED: cis-4-(8-Hydroxypyren-7-yl)-2-oxobut-3-enoate = 7,8-Dihydropyrene-7-carboxylate

Names: R09203

Source identifiers: KEGG R09203, ModelSEED rxn16065
MetaNetX MNXR112640
